Possible Homo sapiens genes, matched automatically to the figure's text: CCL5, CXCL10, CGAS

Caption: Combining PARP inhibition and immune checkpoint blockade. (A) Antitumor immunity depends on a series of stepwise events. Primarily this process includes the capture and processing of Tumor-associated antigens (TAAs) by Antigen-presenting cells (APCs), such as dendritic cells or macrophages in the tumor microenvironment (step 1). Next, APCs cells presented antigen to CD8+ T cells at the lymph nodes (step 2). This process promotes the prime and activation of effector CD8 T cells (step 3). Finally, the activated effector T cells migrate from lymphocytes (step 4) and infiltrate into the tumor microenvironment to recognize and eliminate tumor cells (step 5), completing the cancer-immune cycle. However, the continued immune attack may enable cancer cells to evolve mechanisms for the escape of immune attacks. Molecules that negatively regulate T lymphocyte activation, called immune checkpoints are central players involved in tumor immune escape. In the cancer-immune cell cycle the ICIs (anti-CTLA-4, anti-PD-1, or anti-PD-L1) reactivate and drive the immune response to detect and destroy tumors by overcoming the negative feedback mechanism of the immune response acting in steps 3 and 5. (B) Poly-ADP-ribose polymerase inhibitors (PARPi) have effects in the early steps of the cancer-immune cell cycle. PARPi induce DNA breaks in BRCA1/2-deficient cells which can result in cell death or genomic instability and neoantigen formation. Furthermore, the DNA damage induces the release of DNA fragments into the cytosol which causes the cGAS/STING pathway activation in tumor cells and the production of type I IFN and chemokines (CCL5 and CXCL10). This effect culminates with paracrine activation of APCs such as dendritic cells (step 1 and 2) and with the recruitment of CD8 cells for the tumor microenvironment (step 4). Another important immune effect of PARPi is associated with the increased expression of Programmed death ligand-1 (PD-L1) in tumor cells (step 5). Therefore, the combined use of PARPi with Immune checkpoint inhibitors (ICIs) has the potential to amplify the entire cancer immune cycle (image created at Biorender).
Paper: Targeting PARP1 to Enhance Anticancer Checkpoint Immunotherapy Response: Rationale and Clinical Implications. Carlos Wagner S. Wanderley, et al. Front Immunol. 2022;13:816642. PMC9094400, F1
Pathway figure: Targeting PARP1 to Enhance Anticancer Checkpoint Immunotherapy Response: Rationale and Clinical Implications
